A compound

Properties:
- Formula: C17H14O8
- Exact mass: 346.0689
- Mol weight: 346.29

Reactions:
- Laricitrin + S-Adenosyl-L-methionine <=> this compound + S-Adenosyl-L-homocysteine (R06816, EC 2.1.1.267)

Pathways:
- Flavone and flavonol biosynthesis (map00944)
- Biosynthesis of secondary metabolites (map01110)

Classification:
- Lipids > PK  Polyketides > PK12 Flavonoids > PK1211 Flavones and Flavonols
- Phytochemical compounds > Flavonoids > Flavonoids > Flavonols
- Secondary metabolites in pathway maps [br08011.html] > Biosynthetic pathways and modules of secondary metabolites

Name of this compound: Syringetin
KEGG compound C11620
Also called: 3',5'-O-Dimethylmyricetin; 3,5,7,4'-Tetrahydroxy-3',5'-dimethoxyflavone

Cross-references:
- CAS: 4423-37-4
- PubChem: 13785
- LIPIDMAPS: LMPK12112498
- KNApSAcK: C00004767
- NIKKAJI: J13.513E
